Organism: Homo sapiens
Source: miRTarBase
Content: experimentally tested microRNA to target interactions; genes are those of the organism named

Repressed targets with strong evidence (4):
- OPCML (opioid binding protein/cell adhesion molecule like): PAR-CLIP, luciferasereporterassay, westernblotting, qrt-pcr; PMID 33400243
- SESN3 (sestrin 3): Luciferase reporter assay, Western blotting, qRT-PCR (site CCAAGGAAAAUGUCAUACAU); PMID 34409922
- SMAD1 (SMAD family member 1): Luciferase reporter assay, qRT-PCR, Western blot; PMID 24532688
- SMAD5 (SMAD family member 5): Luciferase reporter assay, qRT-PCR, Western blot; PMID 24532688

Weak evidence from HITS-CLIP, PMID 19536157 (1):
TK1

Weak evidence from HITS-CLIP, PMID 23313552 (4):
ANKRD13A, LSM3, TACR3, ZNF208

Weak evidence from HITS-CLIP, PMID 23824327 (4):
FGF5, KCNK6, KCNQ5, POLA2

Weak evidence from HITS-CLIP, PMID 27418678 (4):
- GLCCI1 (glucocorticoid induced 1)
- INHBA (inhibin subunit beta A)
- NEUROD2 (neuronal differentiation 2)
- PROX1 (prospero homeobox 1)

Weak evidence from PAR-CLIP, HITS-CLIP, PMID 21572407 (1):
LHFPL5

Weak evidence from PAR-CLIP, PMID 20371350 (5):
- LRRC58 (leucine rich repeat containing 58)
- SRSF2 (serine and arginine rich splicing factor 2)
- ZFHX2 (zinc finger homeobox 2)
- ZNF107 (zinc finger protein 107)
- ZNF195 (zinc finger protein 195)

Weak evidence from PAR-CLIP, PMID 21572407 (11):
- LCOR (ligand dependent nuclear receptor corepressor)
- GDE1 (glycerophosphodiester phosphodiesterase 1)
- ZNF704 (zinc finger protein 704)
- ERRFI1 (ERBB receptor feedback inhibitor 1)
- SPARC (secreted protein acidic and cysteine rich)
- AR (androgen receptor)
- IGF1R (insulin like growth factor 1 receptor)
- PLP1 (proteolipid protein 1)
- KIAA1143 (KIAA1143)
- NUCKS1 (nuclear casein kinase and cyclin dependent kinase substrate 1)
- LINC00955 (long independently transcribed non-coding RNA 955)

Weak evidence from PAR-CLIP, PMID 22012620 (1):
GPR173

Weak evidence from PAR-CLIP, PMID 22100165 (3):
C1D, PDE6D, HINT1

Weak evidence from PAR-CLIP, PMID 23446348 (9):
- UBXN2B (UBX domain protein 2B)
- WDR82P1 (WD repeat domain 82 pseudogene 1)
- EHD3 (EH domain containing 3)
- ZNF711 (ZFX family zinc finger ZNF711)
- KLHL15 (kelch like family member 15)
- PHF7 (PHD finger protein 7)
- ZNF268 (zinc finger protein 268)
- KANSL1L (KAT8 regulatory NSL complex subunit 1 like)
- DMAC2L (distal membrane arm assembly component 2 like)

Weak evidence from PAR-CLIP, PMID 23592263 (9):
SPOPL, ZFX, AZIN1, PLIN3, PRKAA1, LINC02872, NDUFC2-KCTD14, MGRN1, PPP1R15B

Weak evidence from PAR-CLIP, PMID 24398324 (1):
- THBS1 (thrombospondin 1)

microRNA: hsa-miR-675-3p
